# uncharacterized protein
KEGG ortholog K07077

[Functional classification]
  KEGG Orthology (KO) > Not Included in Pathway or Brite > Poorly characterized > Function unknown

[Genes in model organisms]
  Mycobacterium tuberculosis H37Rv: Rv0785

[Cross-references]
  COG: COG3573
